4-hydroxy-tetrahydrodipicolinate synthase
Rhea reaction RHEA:34171 (part 1 of 2)

Enzyme classification: EC 4.3.3.7, 4-hydroxy-tetrahydrodipicolinate synthase
Equation: L-aspartate 4-semialdehyde + pyruvate = (2S,4S)-4-hydroxy-2,3,4,5-tetrahydrodipicolinate + H2O + H(+)
Left side:
- L-aspartate 4-semialdehyde [L-aspartic acid 4-semialdehyde zwitterion]: CHEBI:537519; formula C4H7NO3, charge 0; SMILES [NH3+][C@@H](CC=O)C(=O)[O-]
- pyruvate: CHEBI:15361; formula C3H3O3, charge -1; SMILES CC(=O)C(=O)[O-]
Right side:
- (2S,4S)-4-hydroxy-2,3,4,5-tetrahydrodipicolinate [(2S,4S)-4-hydroxy-2,3,4,5-tetrahydrodipicolinate(2−)]: CHEBI:67139; formula C7H7NO5, charge -2; SMILES O=C([O-])C1=N[C@H](C(=O)[O-])C[C@H](O)C1
- H2O [water]: CHEBI:15377; formula H2O, charge 0; SMILES O
- H(+) [hydron]: CHEBI:15378; formula H, charge 1; SMILES [H+]
Reaction SMILES (left to right): [H]C(=O)C[C@H]([NH3+])C(=O)[O-].CC(=O)C(=O)[O-]>>O=C([O-])C1=N[C@H](C(=O)[O-])C[C@H](O)C1.[H]O[H].[H+]
Status: approved, chemically balanced.
Gene Ontology function: GO:0008840 4-hydroxy-tetrahydrodipicolinate synthase activity
Cross-references: EcoCyc DIHYDRODIPICSYN-RXN; MetaCyc DIHYDRODIPICSYN-RXN; KEGG R10147

Enzymes curated in Swiss-Prot (478 proteins, 473 organisms):
- Escherichia coli (strain K12): dapA, 4-hydroxy-tetrahydrodipicolinate synthase (P0A6L2; experimental; PMID:20503968, PMID:8993314)
- Acaryochloris marina (strain MBIC 11017): dapA, 4-hydroxy-tetrahydrodipicolinate synthase (B0C142; by sequence model)
- Acetivibrio thermocellus (strain ATCC 27405 / DSM 1237 / JCM 9322 / NBRC 103400 / NCIMB 10682 / NRRL B-4536 / VPI 7372) (Clostridium thermocellum): dapA, 4-hydroxy-tetrahydrodipicolinate synthase (A3DE17; by sequence model)
- Acholeplasma laidlawii (strain PG-8A): dapA, 4-hydroxy-tetrahydrodipicolinate synthase (A9NGC2; by sequence model)
- Acidiphilium cryptum (strain JF-5): dapA, 4-hydroxy-tetrahydrodipicolinate synthase (A5FZS7; by sequence model)
- Acidithiobacillus ferrooxidans (strain ATCC 23270 / DSM 14882 / CIP 104768 / NCIMB 8455) (Ferrobacillus ferrooxidans (strain ATCC 23270)): dapA, 4-hydroxy-tetrahydrodipicolinate synthase (B7J6C4; by sequence model)
- Acidithiobacillus ferrooxidans (strain ATCC 53993 / BNL-5-31) (Leptospirillum ferrooxidans (ATCC 53993)): dapA, 4-hydroxy-tetrahydrodipicolinate synthase (B5ELM5; by sequence model)
- Acidobacterium capsulatum (strain ATCC 51196 / DSM 11244 / BCRC 80197 / JCM 7670 / NBRC 15755 / NCIMB 13165 / 161): dapA, 4-hydroxy-tetrahydrodipicolinate synthase (C1F658; by sequence model)
- Acidothermus cellulolyticus (strain ATCC 43068 / DSM 8971 / 11B): dapA, 4-hydroxy-tetrahydrodipicolinate synthase (A0LV15; by sequence model)
- Acidovorax ebreus (strain TPSY) (Diaphorobacter sp. (strain TPSY)): dapA, 4-hydroxy-tetrahydrodipicolinate synthase (B9MER6; by sequence model)
- Acidovorax sp. (strain JS42): dapA, 4-hydroxy-tetrahydrodipicolinate synthase (A1W4S3; by sequence model)
- Actinobacillus pleuropneumoniae serotype 3 (strain JL03): dapA, 4-hydroxy-tetrahydrodipicolinate synthase (B0BPI4; by sequence model)
- Actinobacillus pleuropneumoniae serotype 5b (strain L20): dapA, 4-hydroxy-tetrahydrodipicolinate synthase (A3N0Q9; by sequence model)
- Actinobacillus pleuropneumoniae serotype 7 (strain AP76): dapA, 4-hydroxy-tetrahydrodipicolinate synthase (B3GXP5; by sequence model)
- Afipia carboxidovorans (strain ATCC 49405 / DSM 1227 / KCTC 32145 / OM5) (Oligotropha carboxidovorans): dapA, 4-hydroxy-tetrahydrodipicolinate synthase (B6JGA4; by sequence model)
- Agrobacterium fabrum (strain C58 / ATCC 33970) (Agrobacterium tumefaciens (strain C58)): dapA, 4-hydroxy-tetrahydrodipicolinate synthase (Q8UGL3; by sequence model)
- Albidiferax ferrireducens (strain ATCC BAA-621 / DSM 15236 / T118) (Rhodoferax ferrireducens): dapA, 4-hydroxy-tetrahydrodipicolinate synthase (Q21WN2; by sequence model)
- Alcanivorax borkumensis (strain ATCC 700651 / DSM 11573 / NCIMB 13689 / SK2): dapA, 4-hydroxy-tetrahydrodipicolinate synthase (Q0VRH4; by sequence model)
- Aliarcobacter butzleri (strain RM4018) (Arcobacter butzleri): dapA, 4-hydroxy-tetrahydrodipicolinate synthase (A8ET60; by sequence model)
- Aliivibrio fischeri (strain ATCC 700601 / ES114) (Vibrio fischeri): dapA, 4-hydroxy-tetrahydrodipicolinate synthase (Q5E3I3; by sequence model)
- Aliivibrio fischeri (strain MJ11) (Vibrio fischeri): dapA, 4-hydroxy-tetrahydrodipicolinate synthase (B5FGX4; by sequence model)
- Aliivibrio salmonicida (strain LFI1238) (Vibrio salmonicida (strain LFI1238)): dapA, 4-hydroxy-tetrahydrodipicolinate synthase (B6EJT2; by sequence model)
- Alkalilimnicola ehrlichii (strain ATCC BAA-1101 / DSM 17681 / MLHE-1): dapA, 4-hydroxy-tetrahydrodipicolinate synthase (Q0A5S1; by sequence model)
- Alkaliphilus oremlandii (strain OhILAs) (Clostridium oremlandii (strain OhILAs)): dapA, 4-hydroxy-tetrahydrodipicolinate synthase (A8MF40; by sequence model)
- Anaeromyxobacter dehalogenans (strain 2CP-C): dapA, 4-hydroxy-tetrahydrodipicolinate synthase (Q2IGX5; by sequence model)
- Anaeromyxobacter dehalogenans (strain ATCC BAA-258 / DSM 21875 / 2CP-1): dapA, 4-hydroxy-tetrahydrodipicolinate synthase (B8JAN5; by sequence model)
- Anaeromyxobacter sp. (strain Fw109-5): dapA, 4-hydroxy-tetrahydrodipicolinate synthase (A7H773; by sequence model)
- Anaeromyxobacter sp. (strain K): dapA, 4-hydroxy-tetrahydrodipicolinate synthase (B4UHY1; by sequence model)
- Anaplasma marginale (strain Florida): dapA, 4-hydroxy-tetrahydrodipicolinate synthase (B9KI57; by sequence model)
- Anaplasma marginale (strain St. Maries): dapA, 4-hydroxy-tetrahydrodipicolinate synthase (Q5PB64; by sequence model)
- Aquifex aeolicus (strain VF5): dapA, 4-hydroxy-tetrahydrodipicolinate synthase (O67216; by sequence model)
- Arabidopsis thaliana (Mouse-ear cress): DHDPS2, 4-hydroxy-tetrahydrodipicolinate synthase 2, chloroplastic (Q9FVC8); DHDPS1, 4-hydroxy-tetrahydrodipicolinate synthase 1, chloroplastic (Q9LZX6)
- Archaeoglobus fulgidus (strain ATCC 49558 / DSM 4304 / JCM 9628 / NBRC 100126 / VC-16): dapA, 4-hydroxy-tetrahydrodipicolinate synthase (O29352; by sequence model)
- Aromatoleum aromaticum (strain DSM 19018 / LMG 30748 / EbN1) (Azoarcus sp. (strain EbN1)): dapA, 4-hydroxy-tetrahydrodipicolinate synthase (Q5P838; by sequence model)
- Azoarcus olearius: dapA, 4-hydroxy-tetrahydrodipicolinate synthase (A1K4F8; by sequence model)
- Azobacteroides pseudotrichonymphae genomovar. CFP2: dapA, 4-hydroxy-tetrahydrodipicolinate synthase (B6YQ20; by sequence model)
- Bacillus subtilis (strain 168): dapA, 4-hydroxy-tetrahydrodipicolinate synthase (Q04796; by sequence model)
- Bacillus velezensis (strain DSM 23117 / BGSC 10A6 / LMG 26770 / FZB42) (Bacillus amyloliquefaciens subsp. plantarum): dapA, 4-hydroxy-tetrahydrodipicolinate synthase (A7Z4U8; by sequence model)
- Bartonella bacilliformis (strain ATCC 35685 / KC583 / Herrer 020/F12,63): dapA, 4-hydroxy-tetrahydrodipicolinate synthase (A1US27; by sequence model)
- Bartonella henselae (strain ATCC 49882 / DSM 28221 / CCUG 30454 / Houston 1) (Rochalimaea henselae): dapA, 4-hydroxy-tetrahydrodipicolinate synthase (Q6G468; by sequence model)
- Bartonella quintana (strain Toulouse) (Rochalimaea quintana): dapA, 4-hydroxy-tetrahydrodipicolinate synthase (Q6G091; by sequence model)
- Bartonella tribocorum (strain DSM 28219 / CCUG 45778 / CIP 105476 / IBS 506): dapA, 4-hydroxy-tetrahydrodipicolinate synthase (A9IRK3; by sequence model)
- Bdellovibrio bacteriovorus (strain ATCC 15356 / DSM 50701 / NCIMB 9529 / HD100): dapA, 4-hydroxy-tetrahydrodipicolinate synthase (Q6MRM9; by sequence model)
- Bifidobacterium animalis subsp. lactis (strain AD011): dapA, 4-hydroxy-tetrahydrodipicolinate synthase (B8DWI2; by sequence model)
- Bifidobacterium longum (strain DJO10A): dapA, 4-hydroxy-tetrahydrodipicolinate synthase (B3DTC8; by sequence model)
- Bifidobacterium longum (strain NCC 2705): dapA, 4-hydroxy-tetrahydrodipicolinate synthase (Q8G527; by sequence model)
- Blochmanniella floridana: dapA, 4-hydroxy-tetrahydrodipicolinate synthase (Q7VRT1; by sequence model)
- Blochmanniella pennsylvanica (strain BPEN): dapA, 4-hydroxy-tetrahydrodipicolinate synthase (Q492F5; by sequence model)
- Bordetella pertussis (strain Tohama I / ATCC BAA-589 / NCTC 13251): dapA, 4-hydroxy-tetrahydrodipicolinate synthase (Q7VXZ8; by sequence model)
- Brachyspira hyodysenteriae (strain ATCC 49526 / WA1): dapA, 4-hydroxy-tetrahydrodipicolinate synthase (C0R176; by sequence model)
- Bradyrhizobium diazoefficiens (strain JCM 10833 / BCRC 13528 / IAM 13628 / NBRC 14792 / USDA 110): dapA, 4-hydroxy-tetrahydrodipicolinate synthase (Q9RH76; by sequence model)
- Brucella abortus biovar 1 (strain 9-941): dapA, 4-hydroxy-tetrahydrodipicolinate synthase (Q57E96; by sequence model)
- Brucella melitensis biotype 1 (strain ATCC 23456 / CCUG 17765 / NCTC 10094 / 16M): dapA, 4-hydroxy-tetrahydrodipicolinate synthase (Q8YG60; by sequence model)
- Brucella ovis (strain ATCC 25840 / 63/290 / NCTC 10512): dapA, 4-hydroxy-tetrahydrodipicolinate synthase (A5VPI5; by sequence model)
- Brucella suis biovar 1 (strain 1330): dapA, 4-hydroxy-tetrahydrodipicolinate synthase (Q8G1R0; by sequence model)
- Buchnera aphidicola subsp. Acyrthosiphon pisum (strain 5A): dapA, 4-hydroxy-tetrahydrodipicolinate synthase (B8D8P8; by sequence model)
- Buchnera aphidicola subsp. Acyrthosiphon pisum (strain APS) (Acyrthosiphon pisum symbiotic bacterium): dapA, 4-hydroxy-tetrahydrodipicolinate synthase (P57197; by sequence model)
- Buchnera aphidicola subsp. Acyrthosiphon pisum (strain Tuc7): dapA, 4-hydroxy-tetrahydrodipicolinate synthase (B8D702; by sequence model)
- Buchnera aphidicola subsp. Baizongia pistaciae (strain Bp): dapA, 4-hydroxy-tetrahydrodipicolinate synthase (Q89AY0; by sequence model)
- Buchnera aphidicola subsp. Cinara cedri (strain Cc): dapA, 4-hydroxy-tetrahydrodipicolinate synthase (Q058B1; by sequence model)
- Buchnera aphidicola subsp. Schizaphis graminum (strain Sg): dapA, 4-hydroxy-tetrahydrodipicolinate synthase (Q8KA24; by sequence model)
- Caldanaerobacter subterraneus subsp. tengcongensis (strain DSM 15242 / JCM 11007 / NBRC 100824 / MB4) (Thermoanaerobacter tengcongensis): dapA, 4-hydroxy-tetrahydrodipicolinate synthase (Q8RBI5; by sequence model)
- Caldicellulosiruptor bescii (strain ATCC BAA-1888 / DSM 6725 / KCTC 15123 / Z-1320) (Anaerocellum thermophilum): dapA, 4-hydroxy-tetrahydrodipicolinate synthase (B9MRD1; by sequence model)
- Caldicellulosiruptor saccharolyticus (strain ATCC 43494 / DSM 8903 / Tp8T 6331): dapA, 4-hydroxy-tetrahydrodipicolinate synthase (A4XJU0; by sequence model)
- Campylobacter concisus (strain 13826): dapA, 4-hydroxy-tetrahydrodipicolinate synthase (A7ZDQ5; by sequence model)
- Campylobacter curvus (strain 525.92): dapA, 4-hydroxy-tetrahydrodipicolinate synthase (A7GYB0; by sequence model)
- Campylobacter fetus subsp. fetus (strain 82-40): dapA, 4-hydroxy-tetrahydrodipicolinate synthase (A0RP26; by sequence model)
- Campylobacter hominis (strain ATCC BAA-381 / DSM 21671 / CCUG 45161 / LMG 19568 / NCTC 13146 / CH001A): dapA, 4-hydroxy-tetrahydrodipicolinate synthase (A7I0Y0; by sequence model)
- Campylobacter jejuni (strain RM1221): dapA, 4-hydroxy-tetrahydrodipicolinate synthase (Q5HUY6; by sequence model)
- Campylobacter jejuni subsp. doylei (strain ATCC BAA-1458 / RM4099 / 269.97): dapA, 4-hydroxy-tetrahydrodipicolinate synthase (A7H443; by sequence model)
- Campylobacter jejuni subsp. jejuni serotype O:2 (strain ATCC 700819 / NCTC 11168): dapA, 4-hydroxy-tetrahydrodipicolinate synthase (Q9PPB4; by sequence model)
- Campylobacter jejuni subsp. jejuni serotype O:23/36 (strain 81-176): dapA, 4-hydroxy-tetrahydrodipicolinate synthase (A1VZF4; by sequence model)
- Campylobacter jejuni subsp. jejuni serotype O:6 (strain 81116 / NCTC 11828): dapA, 4-hydroxy-tetrahydrodipicolinate synthase (A8FLL9; by sequence model)
- Campylobacter lari (strain RM2100 / D67 / ATCC BAA-1060): dapA, 4-hydroxy-tetrahydrodipicolinate synthase (B9KFX0; by sequence model)
- Caulobacter vibrioides (strain ATCC 19089 / CIP 103742 / CB 15) (Caulobacter crescentus): dapA, 4-hydroxy-tetrahydrodipicolinate synthase (Q9A900; by sequence model)
- Cellvibrio japonicus (strain Ueda107) (Pseudomonas fluorescens subsp. cellulosa): dapA, 4-hydroxy-tetrahydrodipicolinate synthase (B3PC19; by sequence model)
- Cereibacter sphaeroides (strain ATCC 17025 / ATH 2.4.3) (Rhodobacter sphaeroides): dapA, 4-hydroxy-tetrahydrodipicolinate synthase (A4WNS1; by sequence model)
- Chelativorans sp. (strain BNC1): dapA, 4-hydroxy-tetrahydrodipicolinate synthase (Q11JT7; by sequence model)
- Chlamydia abortus (strain DSM 27085 / S26/3) (Chlamydophila abortus): dapA, 4-hydroxy-tetrahydrodipicolinate synthase (Q5L5G7; by sequence model)
- Chlamydia caviae (strain ATCC VR-813 / DSM 19441 / 03DC25 / GPIC) (Chlamydophila caviae): dapA, 4-hydroxy-tetrahydrodipicolinate synthase (Q822H0; by sequence model)
- Chlamydia felis (strain Fe/C-56) (Chlamydophila felis): dapA, 4-hydroxy-tetrahydrodipicolinate synthase (Q255G0; by sequence model)
- Chlamydia muridarum (strain MoPn / Nigg): dapA, 4-hydroxy-tetrahydrodipicolinate synthase (Q9PK33; by sequence model)
- Chlamydia pneumoniae (Chlamydophila pneumoniae): dapA, 4-hydroxy-tetrahydrodipicolinate synthase (Q9Z6K9; by sequence model)
- Chlamydia trachomatis serovar A (strain ATCC VR-571B / DSM 19440 / HAR-13): dapA, 4-hydroxy-tetrahydrodipicolinate synthase (Q3KLZ5; by sequence model)
- Chlamydia trachomatis serovar D (strain ATCC VR-885 / DSM 19411 / UW-3/Cx): dapA, 4-hydroxy-tetrahydrodipicolinate synthase (O84366; by sequence model)
- Chlorobaculum parvum (strain DSM 263 / NCIMB 8327) (Chlorobium vibrioforme subsp. thiosulfatophilum): dapA, 4-hydroxy-tetrahydrodipicolinate synthase (B3QM33; by sequence model)
- Chlorobaculum tepidum (strain ATCC 49652 / DSM 12025 / NBRC 103806 / TLS) (Chlorobium tepidum): dapA, 4-hydroxy-tetrahydrodipicolinate synthase (Q8KC06; by sequence model)
- Chlorobium chlorochromatii (strain CaD3): dapA, 4-hydroxy-tetrahydrodipicolinate synthase (Q3APU0; by sequence model)
- Chlorobium limicola (strain DSM 245 / NBRC 103803 / 6330): dapA, 4-hydroxy-tetrahydrodipicolinate synthase (B3EH29; by sequence model)
- Chlorobium luteolum (strain DSM 273 / BCRC 81028 / 2530) (Pelodictyon luteolum): dapA, 4-hydroxy-tetrahydrodipicolinate synthase (Q3B2G4; by sequence model)
- Chlorobium phaeobacteroides (strain BS1): dapA, 4-hydroxy-tetrahydrodipicolinate synthase (B3EMS4; by sequence model)
- Chlorobium phaeobacteroides (strain DSM 266 / SMG 266 / 2430): dapA, 4-hydroxy-tetrahydrodipicolinate synthase (A1BE04; by sequence model)
- Chlorobium phaeovibrioides (strain DSM 265 / 1930) (Prosthecochloris vibrioformis (strain DSM 265)): dapA, 4-hydroxy-tetrahydrodipicolinate synthase (A4SG05; by sequence model)
- Chloroherpeton thalassium (strain ATCC 35110 / GB-78): dapA, 4-hydroxy-tetrahydrodipicolinate synthase (B3QUT2; by sequence model)
- Christiangramia forsetii (strain DSM 17595 / CGMCC 1.15422 / KT0803) (Gramella forsetii): dapA, 4-hydroxy-tetrahydrodipicolinate synthase (A0LZ30; by sequence model)
- Chromohalobacter israelensis (strain ATCC BAA-138 / DSM 3043 / CIP 106854 / NCIMB 13768 / 1H11) (Chromohalobacter salexigens): dapA, 4-hydroxy-tetrahydrodipicolinate synthase (Q1QTP6; by sequence model)
- Citrifermentans bemidjiense (strain ATCC BAA-1014 / DSM 16622 / JCM 12645 / Bem) (Geobacter bemidjiensis): dapA, 4-hydroxy-tetrahydrodipicolinate synthase (B5EGX4; by sequence model)
- Clostridium acetobutylicum (strain ATCC 824 / DSM 792 / JCM 1419 / IAM 19013 / LMG 5710 / NBRC 13948 / NRRL B-527 / VKM B-1787 / 2291 / W): dapA2, 4-hydroxy-tetrahydrodipicolinate synthase 2 (Q97D80; by sequence model); dapA1, 4-hydroxy-tetrahydrodipicolinate synthase 1 (Q97GI9; by sequence model)
- Clostridium novyi (strain NT): dapA, 4-hydroxy-tetrahydrodipicolinate synthase (A0PZM3; by sequence model)
- Clostridium perfringens (strain 13 / Type A): dapA, 4-hydroxy-tetrahydrodipicolinate synthase (Q8XJ56; by sequence model)
- Clostridium perfringens (strain ATCC 13124 / DSM 756 / JCM 1290 / NCIMB 6125 / NCTC 8237 / Type A): dapA, 4-hydroxy-tetrahydrodipicolinate synthase (Q0TP55; by sequence model)
- Clostridium perfringens (strain SM101 / Type A): dapA, 4-hydroxy-tetrahydrodipicolinate synthase (Q0SRS5; by sequence model)
- Clostridium tetani (strain Massachusetts / E88): dapA, 4-hydroxy-tetrahydrodipicolinate synthase (Q891S3; by sequence model)
- Coix lacryma-jobi (Job's tears): DAPA, 4-hydroxy-tetrahydrodipicolinate synthase, chloroplastic (Q39535)
- Corynebacterium aurimucosum (strain ATCC 700975 / DSM 44827 / CIP 107346 / CN-1) (Corynebacterium nigricans): dapA, 4-hydroxy-tetrahydrodipicolinate synthase (C3PH04; by sequence model)
- Corynebacterium diphtheriae (strain ATCC 700971 / NCTC 13129 / Biotype gravis): dapA, 4-hydroxy-tetrahydrodipicolinate synthase (Q6NGP4; by sequence model)
- Corynebacterium efficiens (strain DSM 44549 / YS-314 / AJ 12310 / JCM 11189 / NBRC 100395): dapA, 4-hydroxy-tetrahydrodipicolinate synthase (Q8RQM8; by sequence model)
- Corynebacterium glutamicum (strain ATCC 13032 / DSM 20300 / JCM 1318 / BCRC 11384 / CCUG 27702 / LMG 3730 / NBRC 12168 / NCIMB 10025 / NRRL B-2784 / 534): dapA, 4-hydroxy-tetrahydrodipicolinate synthase (P19808; by sequence model)
- Corynebacterium jeikeium (strain K411): dapA, 4-hydroxy-tetrahydrodipicolinate synthase (Q4JV64; by sequence model)
- Corynebacterium urealyticum (strain ATCC 43042 / DSM 7109): dapA, 4-hydroxy-tetrahydrodipicolinate synthase (B1VDC4; by sequence model)
- Coxiella burnetii (strain Dugway 5J108-111): dapA, 4-hydroxy-tetrahydrodipicolinate synthase (A9KFS0; by sequence model)
- Coxiella burnetii (strain RSA 331 / Henzerling II): dapA, 4-hydroxy-tetrahydrodipicolinate synthase (A9NDT3; by sequence model)
- Coxiella burnetii (strain RSA 493 / Nine Mile phase I): dapA, 4-hydroxy-tetrahydrodipicolinate synthase (Q83CA6; by sequence model)
- Cronobacter sakazakii (strain ATCC BAA-894) (Enterobacter sakazakii): dapA, 4-hydroxy-tetrahydrodipicolinate synthase (A7MP70; by sequence model)
- Cutibacterium acnes (strain DSM 16379 / KPA171202) (Propionibacterium acnes): dapA, 4-hydroxy-tetrahydrodipicolinate synthase (Q6AA18; by sequence model)
- Cyanothece sp. (strain PCC 7425 / ATCC 29141): dapA, 4-hydroxy-tetrahydrodipicolinate synthase (B8HYL7; by sequence model)
- Cytophaga hutchinsonii (strain ATCC 33406 / DSM 1761 / CIP 103989 / NBRC 15051 / NCIMB 9469 / D465): dapA, 4-hydroxy-tetrahydrodipicolinate synthase (Q11VI2; by sequence model)
- Dechloromonas aromatica (strain RCB): dapA, 4-hydroxy-tetrahydrodipicolinate synthase (Q47HS9; by sequence model)
- Dehalococcoides mccartyi (strain ATCC BAA-2100 / JCM 16839 / KCTC 5957 / BAV1): dapA, 4-hydroxy-tetrahydrodipicolinate synthase (A5FQT5; by sequence model)
- Dehalococcoides mccartyi (strain ATCC BAA-2266 / KCTC 15142 / 195) (Dehalococcoides ethenogenes (strain 195)): dapA, 4-hydroxy-tetrahydrodipicolinate synthase (Q3Z7V3; by sequence model)
- Dehalococcoides mccartyi (strain CBDB1): dapA, 4-hydroxy-tetrahydrodipicolinate synthase (Q3ZXV3; by sequence model)
- Desulforamulus reducens (strain ATCC BAA-1160 / DSM 100696 / MI-1) (Desulfotomaculum reducens): dapA, 4-hydroxy-tetrahydrodipicolinate synthase (A4J5V5; by sequence model)
- Desulforudis audaxviator (strain MP104C): dapA, 4-hydroxy-tetrahydrodipicolinate synthase (B1I383; by sequence model)
- Desulfotalea psychrophila (strain LSv54 / DSM 12343): dapA, 4-hydroxy-tetrahydrodipicolinate synthase (Q6AR63; by sequence model)
- Dichelobacter nodosus (strain VCS1703A): dapA, 4-hydroxy-tetrahydrodipicolinate synthase (A5EXM4; by sequence model)
- Dinoroseobacter shibae (strain DSM 16493 / NCIMB 14021 / DFL 12): dapA, 4-hydroxy-tetrahydrodipicolinate synthase (A8LKQ5; by sequence model)
- Ectopseudomonas mendocina (strain ymp) (Pseudomonas mendocina): dapA, 4-hydroxy-tetrahydrodipicolinate synthase (A4XSW1; by sequence model)
- Edwardsiella ictaluri (strain 93-146): dapA, 4-hydroxy-tetrahydrodipicolinate synthase (C5B7A2; by sequence model)
- Ehrlichia canis (strain Jake): dapA, 4-hydroxy-tetrahydrodipicolinate synthase (Q3YSK1; by sequence model)
- Ehrlichia chaffeensis (strain ATCC CRL-10679 / Arkansas): dapA, 4-hydroxy-tetrahydrodipicolinate synthase (Q2GG09; by sequence model)
- Endomicrobium trichonymphae: dapA, 4-hydroxy-tetrahydrodipicolinate synthase (B1GYN1; by sequence model)
- Enterococcus faecalis (strain ATCC 700802 / V583): dapA, 4-hydroxy-tetrahydrodipicolinate synthase (Q836D1; by sequence model)
- Erwinia tasmaniensis (strain DSM 17950 / CFBP 7177 / CIP 109463 / NCPPB 4357 / Et1/99): dapA, 4-hydroxy-tetrahydrodipicolinate synthase (B2VE56; by sequence model)
- Erythrobacter litoralis (strain HTCC2594): dapA, 4-hydroxy-tetrahydrodipicolinate synthase (Q2N9J7; by sequence model)
- Escherichia coli (strain 55989 / EAEC): dapA, 4-hydroxy-tetrahydrodipicolinate synthase (B7LCL6; by sequence model)
- Escherichia coli (strain ATCC 8739 / DSM 1576 / NBRC 3972 / NCIMB 8545 / WDCM 00012 / Crooks): dapA, 4-hydroxy-tetrahydrodipicolinate synthase (B1IWI1; by sequence model)
- Escherichia coli (strain SE11): dapA, 4-hydroxy-tetrahydrodipicolinate synthase (B6I548; by sequence model)
- Escherichia coli (strain SMS-3-5 / SECEC): dapA, 4-hydroxy-tetrahydrodipicolinate synthase (B1LNC8; by sequence model)
- Escherichia coli O139:H28 (strain E24377A / ETEC): dapA, 4-hydroxy-tetrahydrodipicolinate synthase (A7ZPS4; by sequence model)
- Escherichia coli O157:H7: dapA, 4-hydroxy-tetrahydrodipicolinate synthase (P63944; by sequence model)
- Escherichia coli O157:H7 (strain EC4115 / EHEC): dapA, 4-hydroxy-tetrahydrodipicolinate synthase (B5Z015; by sequence model)
- Escherichia coli O6:H1 (strain CFT073 / ATCC 700928 / UPEC): dapA, 4-hydroxy-tetrahydrodipicolinate synthase (P63943; by sequence model)
- Escherichia coli O7:K1 (strain IAI39 / ExPEC): dapA, 4-hydroxy-tetrahydrodipicolinate synthase (B7NQL6; by sequence model)
- Escherichia coli O8 (strain IAI1): dapA, 4-hydroxy-tetrahydrodipicolinate synthase (B7M7I1; by sequence model)
- Escherichia coli O81 (strain ED1a): dapA, 4-hydroxy-tetrahydrodipicolinate synthase (B7MYB7; by sequence model)
- Escherichia coli O9:H4 (strain HS): dapA, 4-hydroxy-tetrahydrodipicolinate synthase (A8A2X1; by sequence model)
- Escherichia fergusonii (strain ATCC 35469 / DSM 13698 / CCUG 18766 / IAM 14443 / JCM 21226 / LMG 7866 / NBRC 102419 / NCTC 12128 / CDC 0568-73): dapA, 4-hydroxy-tetrahydrodipicolinate synthase (B7LKG3; by sequence model)
- Exiguobacterium artemiae (strain DSM 17290 / CCUG 55495 / CIP 109462 / JCM 13490 / 255-15) (Exiguobacterium sibiricum): dapA, 4-hydroxy-tetrahydrodipicolinate synthase (B1YJ39; by sequence model)
- Exiguobacterium sp. (strain ATCC BAA-1283 / AT1b): dapA, 4-hydroxy-tetrahydrodipicolinate synthase (C4L2D2; by sequence model)
- Fervidobacterium nodosum (strain ATCC 35602 / DSM 5306 / Rt17-B1): dapA, 4-hydroxy-tetrahydrodipicolinate synthase (A7HJ56; by sequence model)
- Flavobacterium johnsoniae (strain ATCC 17061 / DSM 2064 / JCM 8514 / BCRC 14874 / CCUG 350202 / NBRC 14942 / NCIMB 11054 / UW101) (Cytophaga johnsonae): dapA, 4-hydroxy-tetrahydrodipicolinate synthase (A5FE82; by sequence model)
- Flavobacterium psychrophilum (strain ATCC 49511 / DSM 21280 / CIP 103535 / JIP02/86): dapA, 4-hydroxy-tetrahydrodipicolinate synthase (A6H0M8; by sequence model)
- Francisella philomiragia subsp. philomiragia (strain ATCC 25017 / CCUG 19701 / FSC 153 / O#319-036): dapA, 4-hydroxy-tetrahydrodipicolinate synthase (B0TWJ4; by sequence model)
- Francisella tularensis subsp. novicida (strain ATCC 15482 / CCUG 33449 / U112): dapA, 4-hydroxy-tetrahydrodipicolinate synthase (A0Q8L5; by sequence model)
- Geobacter metallireducens (strain ATCC 53774 / DSM 7210 / GS-15): dapA, 4-hydroxy-tetrahydrodipicolinate synthase (Q39Z67; by sequence model)
- Geobacter sp. (strain M21): dapA, 4-hydroxy-tetrahydrodipicolinate synthase (C6E9Q9; by sequence model)
- Geobacter sulfurreducens (strain ATCC 51573 / DSM 12127 / PCA): dapA, 4-hydroxy-tetrahydrodipicolinate synthase (Q74GT6; by sequence model)
- Geotalea daltonii (strain DSM 22248 / JCM 15807 / FRC-32) (Geobacter daltonii): dapA, 4-hydroxy-tetrahydrodipicolinate synthase (B9M380; by sequence model)
- Geotalea uraniireducens (strain Rf4) (Geobacter uraniireducens): dapA, 4-hydroxy-tetrahydrodipicolinate synthase (A5GD89; by sequence model)
- Gluconacetobacter diazotrophicus (strain ATCC 49037 / DSM 5601 / CCUG 37298 / CIP 103539 / LMG 7603 / PAl5): dapA, 4-hydroxy-tetrahydrodipicolinate synthase (A9HIW2; by sequence model)
- Gluconobacter oxydans (strain 621H) (Gluconobacter suboxydans): dapA, 4-hydroxy-tetrahydrodipicolinate synthase (Q5FUW9; by sequence model)
- Glycine max (Soybean) (Glycine hispida): DHPS1, 4-hydroxy-tetrahydrodipicolinate synthase, chloroplastic (Q42800)
- Haemophilus ducreyi (strain 35000HP / ATCC 700724): dapA, 4-hydroxy-tetrahydrodipicolinate synthase (Q7VM87; by sequence model)
- Haemophilus influenzae (strain 86-028NP): dapA, 4-hydroxy-tetrahydrodipicolinate synthase (Q4QNT3; by sequence model)
- Haemophilus influenzae (strain ATCC 51907 / DSM 11121 / KW20 / Rd): dapA, 4-hydroxy-tetrahydrodipicolinate synthase (P43797; by sequence model)
- Haemophilus influenzae (strain PittEE): dapA, 4-hydroxy-tetrahydrodipicolinate synthase (A5UAN5; by sequence model)
- Haemophilus influenzae (strain PittGG): dapA, 4-hydroxy-tetrahydrodipicolinate synthase (A5UG62; by sequence model)
- Halalkalibacterium halodurans (strain ATCC BAA-125 / DSM 18197 / FERM 7344 / JCM 9153 / C-125) (Bacillus halodurans): dapA2, 4-hydroxy-tetrahydrodipicolinate synthase 2 (Q9KA91; by sequence model); dapA1, 4-hydroxy-tetrahydrodipicolinate synthase 1 (Q9KC32; by sequence model)
- Haloarcula marismortui (strain ATCC 43049 / DSM 3752 / JCM 8966 / VKM B-1809) (Halobacterium marismortui): dapA, 4-hydroxy-tetrahydrodipicolinate synthase (Q5V5D4; by sequence model)
- Halorhodospira halophila (strain DSM 244 / SL1) (Ectothiorhodospira halophila (strain DSM 244 / SL1)): dapA, 4-hydroxy-tetrahydrodipicolinate synthase (A1WZ50; by sequence model)
- Helicobacter acinonychis (strain Sheeba): dapA, 4-hydroxy-tetrahydrodipicolinate synthase (Q17WU7; by sequence model)
- Helicobacter hepaticus (strain ATCC 51449 / 3B1): dapA, 4-hydroxy-tetrahydrodipicolinate synthase (Q7VFP9; by sequence model)
- Helicobacter pylori (strain ATCC 700392 / 26695) (Campylobacter pylori): dapA, 4-hydroxy-tetrahydrodipicolinate synthase (O25657; by sequence model)
- Helicobacter pylori (strain DSM 105292 / G27): dapA, 4-hydroxy-tetrahydrodipicolinate synthase (B5Z6I0; by sequence model)
- Helicobacter pylori (strain HPAG1): dapA, 4-hydroxy-tetrahydrodipicolinate synthase (Q1CU72; by sequence model)
- Helicobacter pylori (strain J99 / ATCC 700824) (Campylobacter pylori J99): dapA, 4-hydroxy-tetrahydrodipicolinate synthase (Q9ZM13; by sequence model)
- Helicobacter pylori (strain P12): dapA, 4-hydroxy-tetrahydrodipicolinate synthase (B6JL09; by sequence model)
- Helicobacter pylori (strain Shi470): dapA, 4-hydroxy-tetrahydrodipicolinate synthase (B2USR7; by sequence model)
- Heliobacterium modesticaldum (strain ATCC 51547 / Ice1): dapA, 4-hydroxy-tetrahydrodipicolinate synthase (B0THT2; by sequence model)
- Herminiimonas arsenicoxydans: dapA, 4-hydroxy-tetrahydrodipicolinate synthase (A4G724; by sequence model)
- Histophilus somni (strain 129Pt) (Haemophilus somnus): dapA, 4-hydroxy-tetrahydrodipicolinate synthase (Q0I260; by sequence model)
- Histophilus somni (strain 2336) (Haemophilus somnus): dapA, 4-hydroxy-tetrahydrodipicolinate synthase (B0UVZ8; by sequence model)
- Hydrogenobaculum sp. (strain Y04AAS1): dapA, 4-hydroxy-tetrahydrodipicolinate synthase (B4U7D7; by sequence model)
- Hyphomonas neptunium (strain ATCC 15444): dapA, 4-hydroxy-tetrahydrodipicolinate synthase (Q0BYG4; by sequence model)
- Idiomarina loihiensis (strain ATCC BAA-735 / DSM 15497 / L2-TR): dapA, 4-hydroxy-tetrahydrodipicolinate synthase (Q5QU03; by sequence model)
- Jannaschia sp. (strain CCS1): dapA, 4-hydroxy-tetrahydrodipicolinate synthase (Q28WG2; by sequence model)
- Karelsulcia muelleri (strain GWSS) (Sulcia muelleri): dapA, 4-hydroxy-tetrahydrodipicolinate synthase (A8Z624; by sequence model)
- Kineococcus radiotolerans (strain ATCC BAA-149 / DSM 14245 / SRS30216): dapA, 4-hydroxy-tetrahydrodipicolinate synthase (A6W828; by sequence model)
- Klebsiella pneumoniae subsp. pneumoniae (strain ATCC 700721 / MGH 78578): dapA, 4-hydroxy-tetrahydrodipicolinate synthase (A6TCA1; by sequence model)
- Koribacter versatilis (strain Ellin345): dapA, 4-hydroxy-tetrahydrodipicolinate synthase (Q1INQ6; by sequence model)
- Kosmotoga olearia (strain ATCC BAA-1733 / DSM 21960 / TBF 19.5.1): dapA, 4-hydroxy-tetrahydrodipicolinate synthase (C5CHX9; by sequence model)
- Lachnoclostridium phytofermentans (strain ATCC 700394 / DSM 18823 / ISDg) (Clostridium phytofermentans): dapA, 4-hydroxy-tetrahydrodipicolinate synthase (A9KHY6; by sequence model)
- Lacticaseibacillus casei (strain BL23) (Lactobacillus casei): dapA, 4-hydroxy-tetrahydrodipicolinate synthase (B3W7E5; by sequence model)
- Lacticaseibacillus paracasei (strain ATCC 334 / BCRC 17002 / CCUG 31169 / CIP 107868 / KCTC 3260 / NRRL B-441) (Lactobacillus paracasei): dapA, 4-hydroxy-tetrahydrodipicolinate synthase (Q03CW3; by sequence model)
- Lactobacillus acidophilus (strain ATCC 700396 / NCK56 / N2 / NCFM): dapA, 4-hydroxy-tetrahydrodipicolinate synthase (Q5FKQ9; by sequence model)
- Lactobacillus helveticus (strain DPC 4571): dapA, 4-hydroxy-tetrahydrodipicolinate synthase (A8YUT3; by sequence model)
- Lactococcus lactis subsp. cremoris (strain MG1363): dapA, 4-hydroxy-tetrahydrodipicolinate synthase (A2RJL6; by sequence model)
- Lactococcus lactis subsp. cremoris (strain SK11): dapA, 4-hydroxy-tetrahydrodipicolinate synthase (Q02XU7; by sequence model)
- Lactococcus lactis subsp. lactis (strain IL1403) (Streptococcus lactis): dapA, 4-hydroxy-tetrahydrodipicolinate synthase (Q9CF61; by sequence model)
- Laribacter hongkongensis (strain HLHK9): dapA, 4-hydroxy-tetrahydrodipicolinate synthase (C1DD55; by sequence model)
- Lawsonia intracellularis (strain PHE/MN1-00): dapA, 4-hydroxy-tetrahydrodipicolinate synthase (Q1MPX7; by sequence model)
- Legionella pneumophila (strain Corby): dapA, 4-hydroxy-tetrahydrodipicolinate synthase (A5IEB3; by sequence model)
- Legionella pneumophila (strain Lens): dapA, 4-hydroxy-tetrahydrodipicolinate synthase (Q5WUD4; by sequence model)
- Legionella pneumophila subsp. pneumophila (strain Philadelphia 1 / ATCC 33152 / DSM 7513): dapA, 4-hydroxy-tetrahydrodipicolinate synthase (Q5ZT51; by sequence model)
- Leptospira biflexa serovar Patoc (strain Patoc 1 / ATCC 23582 / Paris): dapA, 4-hydroxy-tetrahydrodipicolinate synthase (B0SL58; by sequence model)
- Leptospira biflexa serovar Patoc (strain Patoc 1 / Ames): dapA, 4-hydroxy-tetrahydrodipicolinate synthase (B0SCT0; by sequence model)
- Leptospira borgpetersenii serovar Hardjo-bovis (strain JB197): dapA, 4-hydroxy-tetrahydrodipicolinate synthase (Q04U80; by sequence model)
- Leptospira borgpetersenii serovar Hardjo-bovis (strain L550): dapA, 4-hydroxy-tetrahydrodipicolinate synthase (Q053P3; by sequence model)
- Leptospira interrogans serogroup Icterohaemorrhagiae serovar Lai (strain 56601): dapA, 4-hydroxy-tetrahydrodipicolinate synthase (Q8F132; by sequence model)
- Leptospira interrogans serogroup Icterohaemorrhagiae serovar copenhageni (strain Fiocruz L1-130): dapA, 4-hydroxy-tetrahydrodipicolinate synthase (Q72U22; by sequence model)
- Leptothrix cholodnii (strain ATCC 51168 / LMG 8142 / SP-6) (Leptothrix discophora (strain SP-6)): dapA, 4-hydroxy-tetrahydrodipicolinate synthase (B1Y7F0; by sequence model)
- Leuconostoc citreum (strain KM20): dapA, 4-hydroxy-tetrahydrodipicolinate synthase (B1MZM8; by sequence model)
- Leuconostoc mesenteroides subsp. mesenteroides (strain ATCC 8293 / DSM 20343 / BCRC 11652 / CCM 1803 / JCM 6124 / NCDO 523 / NBRC 100496 / NCIMB 8023 / NCTC 12954 / NRRL B-1118 / 37Y): dapA, 4-hydroxy-tetrahydrodipicolinate synthase (Q03YE2; by sequence model)
- Ligilactobacillus salivarius (strain UCC118) (Lactobacillus salivarius): dapA, 4-hydroxy-tetrahydrodipicolinate synthase (Q1WU86; by sequence model)
- Limosilactobacillus fermentum (strain NBRC 3956 / LMG 18251) (Lactobacillus fermentum): dapA, 4-hydroxy-tetrahydrodipicolinate synthase (B2GC11; by sequence model)
- Limosilactobacillus reuteri (strain DSM 20016) (Lactobacillus reuteri): dapA, 4-hydroxy-tetrahydrodipicolinate synthase (A5VJ58; by sequence model)
- Limosilactobacillus reuteri subsp. reuteri (strain JCM 1112) (Lactobacillus reuteri): dapA, 4-hydroxy-tetrahydrodipicolinate synthase (B2G6M9; by sequence model)
- Listeria innocua serovar 6a (strain ATCC BAA-680 / CLIP 11262): dapA, 4-hydroxy-tetrahydrodipicolinate synthase (Q92BS0; by sequence model)
- Listeria monocytogenes serotype 4a (strain HCC23): dapA, 4-hydroxy-tetrahydrodipicolinate synthase (B8DE74; by sequence model)
- Listeria monocytogenes serotype 4b (strain CLIP80459): dapA, 4-hydroxy-tetrahydrodipicolinate synthase (C1L2Z1; by sequence model)
- Listeria monocytogenes serotype 4b (strain F2365): dapA, 4-hydroxy-tetrahydrodipicolinate synthase (Q71ZN5; by sequence model)
- Listeria monocytogenes serovar 1/2a (strain ATCC BAA-679 / EGD-e): dapA, 4-hydroxy-tetrahydrodipicolinate synthase (Q8Y766; by sequence model)
- Listeria welshimeri serovar 6b (strain ATCC 35897 / DSM 20650 / CCUG 15529 / CIP 8149 / NCTC 11857 / SLCC 5334 / V8): dapA, 4-hydroxy-tetrahydrodipicolinate synthase (A0AIN8; by sequence model)
- Macrococcoides caseolyticum (strain JCSC5402) (Macrococcus caseolyticus): dapA, 4-hydroxy-tetrahydrodipicolinate synthase (B9EBZ6; by sequence model)
- Magnetococcus marinus (strain ATCC BAA-1437 / JCM 17883 / MC-1): dapA, 4-hydroxy-tetrahydrodipicolinate synthase (A0LDB5; by sequence model)
- Maridesulfovibrio salexigens (strain ATCC 14822 / DSM 2638 / NCIMB 8403 / VKM B-1763) (Desulfovibrio salexigens): dapA, 4-hydroxy-tetrahydrodipicolinate synthase (C6BSH4; by sequence model)
- Marinobacter nauticus (strain ATCC 700491 / DSM 11845 / VT8) (Marinobacter aquaeolei): dapA, 4-hydroxy-tetrahydrodipicolinate synthase (A1U1A6; by sequence model)
- Mesorhizobium japonicum (strain LMG 29417 / CECT 9101 / MAFF 303099) (Mesorhizobium loti (strain MAFF 303099)): dapA, 4-hydroxy-tetrahydrodipicolinate synthase (P58207; by sequence model)
- Methanobrevibacter smithii (strain ATCC 35061 / DSM 861 / OCM 144 / PS): dapA, 4-hydroxy-tetrahydrodipicolinate synthase (A5ULF8; by sequence model)
- Methanocaldococcus jannaschii (strain ATCC 43067 / DSM 2661 / JAL-1 / JCM 10045 / NBRC 100440) (Methanococcus jannaschii): dapA, 4-hydroxy-tetrahydrodipicolinate synthase (Q57695; by sequence model)
